Neuron cell-leukocyte adhesion mediated by ICAM5 receptor ligand and integrin ITGAL:ITGB2 complex receptor (HUMAN)
Organism: Homo sapiens
Type: Gene Ontology causal activity model
Gene products: ICAM5, ITGAL, ITGB2

Steps, upstream to downstream:
1. receptor ligand activity, enabled by ICAM5 [sequence similarity: GO_REF:0000024]
   input: integrin alphaL-beta2 complex [PMID 10741396]
   occurs in: dendritic spine membrane [PMID 23897576]
   part of: cell-cell adhesion mediated by integrin (part of neuron cell-cell adhesion) [PMID 10741396]
   directly positively regulates (+) step 2 (integrin alphaL-beta2 complex cell adhesion receptor activity)
2. cell adhesion receptor activity, enabled by integrin alphaL-beta2 complex (made of ITGAL, ITGB2) [direct assay: PMID 10741396]
   occurs in: plasma membrane (part of leukocyte) [PMID 16301335]
   part of: cell-cell adhesion mediated by integrin (part of neuron cell-cell adhesion) [PMID 10741396]